Type: protein
Organism: Homo sapiens

Targets:
1. [this protein] up-regulates Pluripotency (phenotype) (indirect). PMID 31583686
2. [this protein] increases the expression of POU5F1 by transcriptional regulation (indirect). PMID 20953172

Regulator: PRDM14
Identifier: Q9GZV8
Protein name: PR domain zinc finger protein 14